Class: nuclear hormone receptor

Ligands:
- Endogenous: 22R-hydroxycholesterol (agonist; pEC50 5.5; human; PMID 8878485)
- Endogenous: 24(S), 25-epoxycholesterol (agonist; pEC50 5.5-7.0; human; PMID 9013544, 23292650)
- Endogenous: 24(S)-hydroxycholesterol (agonist; pEC50 5.5; human; PMID 9013544)
- Endogenous: 27-hydroxycholesterol (agonist; pEC50 7.2; human; PMID 11504730)
- AZ12260493 (agonist; pKi 8.0; human)
- BMS-852927 (agonist, selective; pEC50 8.1; human; PMID 27508871)
- CE9A215 (agonist, selective; human; PMID 39032762, 39919463)
- GSK9772 (agonist, selective; pIC50 7.5; human; PMID 18800767)
- GW3965 (agonist; pEC50 7.5; human; PMID 11985463)
- IMB-808 (agonist, partial agonist; pEC50 6.3; human; PMID 28087808)
- L-783483 (agonist; pKd 8.2; human; PMID 12072387)
- T0901317 (agonist; pEC50 7.3; human; PMID 11090131)
- acetyl-podocarpic dimer (agonist; pEC50 9.0; human; PMID 11790770)
- desmosterol (agonist; pKi 5.8; human; PMID 16857673)
- rovazolac (agonist; pEC50 6.0; human)
- GSK2033 (antagonist; pIC50 7.5; human; PMID 20345102)
- SR9238 (antagonist, inverse agonist; pIC50 7.4; mouse; PMID 23237488)
- compound 17l [PMID: 26288691] (antagonist; pIC50 5.7; human; PMID 26288691)

Rank order of potency: 20S-hydroxycholesterol, 22R-hydroxycholesterol, 24(S)-hydroxycholesterol > 25-hydroxycholesterol, 27-hydroxycholesterol (Human)

Target: Liver X receptor-β
Family: 1H. Liver X receptor-like receptors
Genes: human NR1H2; mouse Nr1h2; rat Nr1h2